Relations of Homo sapiens TUSC1 in Comparative Toxicogenomics Database, through Pathway Commons
Gene-to-gene relations here were derived automatically, often by joining two papers through a shared chemical. They need not mean that one gene acts on the other.

TUSC1 has its expression controlled by INS [PMID 28628672]; PPARA [PMID 19710929].
TUSC1 is affected by 3-isobutyl-1-methyl-7H-xanthine [PMID 28628672]; N(alpha)-methyl-L-tryptophan [PMID 31054353]; all-trans-retinoic acid [PMID 21934132, 23724009]; atrazine [PMID 22378314]; benzo[a]pyrene [PMID 27901495]; bisphenol F [PMID 28628672]; dexamethasone [PMID 28628672]; formaldehyde [PMID 20655997]; indometacin [PMID 28628672]; iron dichloride [PMID 35984750]; pirinixic acid [PMID 19710929]; temozolomide [PMID 31758290]; valproic acid [PMID 29154799].